microRNA: mmu-miR-1224-5p
Species: Mus musculus
Database: miRTarBase
Content: experimentally tested microRNA to target interactions; genes are those of the organism named

Weak evidence from HITS-CLIP, PMID 21258322 (6):
Brat1, Map2k7, H2-T24, Agl, Itsn1, Xkr8

Weak evidence from HITS-CLIP, PMID 23142080 (2):
Arl4a Pld5

Weak evidence from HITS-CLIP, PMID 25083871 (2):
Clk4, Smg1
